Organism: Homo sapiens
Source: CellTypist, cell subtype

Members (10):
CD1C, CLEC10A, FCER1A, HLA-DQB1, HLA-DRB5, IL22RA2, JAML, PRDM16, RPL41, TRBV10-2

Category: DC2